MNXR157026: Exchange of PhePheAsn

Reaction: Phenylalanyl-Phenylalaninyl-Asparagine [side 1] = Phenylalanyl-Phenylalaninyl-Asparagine [side 2]
Mass and charge balanced. Transport between compartments.
Compounds:
- Phenylalanyl-Phenylalaninyl-Asparagine (MNXM744839; biggM:phepheasn), C22H26N4O5, charge 0, SMILES NC(=O)C[C@@H](NC(=O)[C@H](CC1=CC=CC=C1)NC(=O)[C@H](N)CC1=CC=CC=C1)C(=O)O

The same reaction in each source database:
- BiGG EX_phepheasn_e (Exchange of PhePheAsn): Phenylalanyl-Phenylalaninyl-Asparagine [model boundary] = Phenylalanyl-Phenylalaninyl-Asparagine [extracellular]
